Signed pathway graph from BioCarta. Organism: Homo sapiens.

- TNF/TNF R/SODD is a complex of TNF R/SODD, TNF
- TNF/TNF R/TRADD/MADD/cIAP/RIP/TRAF2/RAIDD is a complex of TRAF2, RIPK1, BIRC3, TRADD, TNF/TNF R/SODD, CRADD, MADD
- BAG4 is released or formed from TRAF2, RIPK1, BIRC3, TRADD, TNF/TNF R/SODD, CRADD, MADD

Genes (8): BAG4, BIRC3, CRADD, MADD, RIPK1, TNF, TRADD, TRAF2

Pathway: sodd/tnfr1 signaling pathway